Organism: Homo sapiens

Ligands in cell-cell communication lists:
- CCK (Cholecystokinin): listed by Baccin 2019 (via LIANA), CellChatDB (via LIANA), CellChatDB v2, CellPhoneDB (via LIANA), CellPhoneDB v5, CellTalkDB, Cellinker (via LIANA), ConnectomeDB2025, EMBRACE (via LIANA), Guide to Pharmacology (via LIANA), HPMR (via LIANA), LIANA consensus, LRdb, NicheNet v1, NicheNet v2, OmniPath ligrecextra, Pavlicev 2017, Qiao 2014, Ramilowski 2015, connectomeDB2020, iTALK; CCK signalling; secreted signaling; KEGG: hsa04080; Signaling by Cholecystokinin; ligand-receptor; secreted ligand; literature supported; stimulation; PMID 10368033, 10400673, 11300760, 9006937, 9603948, 10595537, 35672283, 34086670
- GAST (Gastrin): listed by CellPhoneDB v5, NicheNet v1, NicheNet v2, OmniPath ligrecextra; Signaling by Gastrin; ligand-receptor
- (-)-Morphine: listed by MetaLinksDB; metabolite binding; score 635
- 2-Arachidonyl Glycerol ether: listed by MetaLinksDB; metabolite binding; score 205
- AGT (Angiotensinogen): listed by NicheNet v1; predicted
- ANXA1 (Annexin A1): listed by NicheNet v1; predicted
- APP (Amyloid-beta precursor protein): listed by NicheNet v1; predicted
- AVP (Vasopressin-neurophysin 2-copeptin): listed by NicheNet v1; predicted
- Acetaldehyde: listed by MetaLinksDB; metabolite binding; score 322
- Acetylcholine: listed by MetaLinksDB; metabolite activation; score 945
- Adenosine: listed by MetaLinksDB; metabolite binding; score 237
- Alfentanil: listed by MetaLinksDB; metabolite binding; score 273
- Amitriptyline: listed by MetaLinksDB; metabolite binding; score 286
- Amoxapine: listed by MetaLinksDB; metabolite binding; score 214
- Amphetamine: listed by MetaLinksDB; metabolite binding; score 344
- Anandamide: listed by MetaLinksDB; metabolite binding; score 211
- Carvedilol: listed by MetaLinksDB; metabolite binding; score 274
- Cer(d18:1/16:0): listed by MetaLinksDB; metabolite binding; score 421
- Chlorpromazine: listed by MetaLinksDB; metabolite binding; score 267
- Ciprofloxacin: listed by MetaLinksDB; metabolite binding; score 282
- Clenbuterol: listed by MetaLinksDB; metabolite binding; score 276
- Cyclohexylamine: listed by MetaLinksDB; metabolite binding; score 307
- D-Mannose: listed by MetaLinksDB; metabolite binding; score 322
- Desipramine: listed by MetaLinksDB; metabolite binding; score 280
- Dopamine: listed by MetaLinksDB; metabolite binding; score 715
- EDN1 (Endothelin-1): listed by NicheNet v1; predicted
- EDN2 (Endothelin-2): listed by NicheNet v1; predicted
- EDN3 (Endothelin-3): listed by NicheNet v1; predicted
- F2 (Prothrombin): listed by NicheNet v1; predicted
- GCG (Pro-glucagon): listed by NicheNet v1; predicted
- GHRL (Appetite-regulating hormone): listed by NicheNet v1; predicted
- GNRH1 (Progonadoliberin-1): listed by NicheNet v1; predicted
- GRP (Gastrin-releasing peptide): listed by NicheNet v1; predicted
- Glycine: listed by MetaLinksDB; metabolite binding; score 386
- HCRT (Hypocretin neuropeptide precursor): listed by NicheNet v1; predicted
- Histamine: listed by MetaLinksDB; metabolite binding; score 942; metabolite activation
- KISS1 (Metastasis-suppressor KiSS-1): listed by NicheNet v1; predicted
- KNG1 (Kininogen-1): listed by NicheNet v1; predicted
- NMB (Neuromedin-B): listed by NicheNet v1; predicted
- NMS (Neuromedin-S): listed by NicheNet v1; predicted
- NMU (Neuromedin-U): listed by NicheNet v1; predicted
- NPFF (Pro-FMRFamide-related neuropeptide FF): listed by NicheNet v1; predicted
- NPS (Neuropeptide S): listed by NicheNet v1; predicted
- NTS (Neurotensin/neuromedin N): listed by NicheNet v1; predicted
- Norepinephrine: listed by MetaLinksDB; metabolite binding; score 922
- Nortriptyline: listed by MetaLinksDB; metabolite binding; score 418
- OXT (Oxytocin-neurophysin 1 proprotein): listed by NicheNet v1; predicted
- Oxymetazoline: listed by MetaLinksDB; metabolite binding; score 270
- PA(16:0/16:0): listed by MetaLinksDB; metabolite binding; score 322
- PE(16:0/16:0): listed by MetaLinksDB; metabolite binding; score 322
- PMCH (Pro-MCH): listed by NicheNet v1; predicted
- PROK1 (Prokineticin-1): listed by NicheNet v1; predicted
- PROK2 (Prokineticin-2): listed by NicheNet v1; predicted
- Palmitic acid: listed by MetaLinksDB; metabolite binding; score 945; metabolite activation
- Polyoxyethylene 40 monostearate: listed by MetaLinksDB; metabolite binding; score 287
- Prazosin: listed by MetaLinksDB; metabolite binding; score 366
- Prostaglandin E1: listed by MetaLinksDB; metabolite binding; score 271
- Prostaglandin E2: listed by MetaLinksDB; metabolite binding; score 928
- QRFP (Orexigenic neuropeptide QRFP): listed by NicheNet v1; predicted
- Retinal: listed by MetaLinksDB; metabolite binding; score 322
- SAA1 (Serum amyloid A-1 protein): listed by NicheNet v1; predicted
- Serotonin: listed by MetaLinksDB; metabolite binding; score 928
- TAC1 (Protachykinin-1): listed by NicheNet v1; predicted
- TAC3 (Tachykinin-3): listed by NicheNet v1; predicted
- TRH (Pro-thyrotropin-releasing hormone): listed by NicheNet v1; predicted
- Tamsulosin: listed by MetaLinksDB; metabolite binding; score 325
- Thioproperazine: listed by MetaLinksDB; metabolite binding; score 275
- Thromboxane A2: listed by MetaLinksDB; metabolite inhibition; score 921
- Thymidine: listed by MetaLinksDB; metabolite binding; score 205
- Trazodone: listed by MetaLinksDB; metabolite binding; score 209
- Trehalose: listed by MetaLinksDB; metabolite binding; score 322
- UTS2 (Urotensin-2): listed by NicheNet v1; predicted
- UTS2B (Urotensin-2B): listed by NicheNet v1; predicted
- Uridine 5'-diphosphate: listed by MetaLinksDB; metabolite binding; score 917
- Valsartan: listed by MetaLinksDB; metabolite binding; score 417; metabolite activation
- XCL1 (Lymphotactin): listed by NicheNet v1; predicted
- XCL2 (Cytokine SCM-1 beta): listed by NicheNet v1; predicted
- beta-Ionone: listed by MetaLinksDB; metabolite binding; score 322

Receptor: CCKAR
Protein name: Cholecystokinin receptor type A